dihydroanticapsin dehydrogenase
EC 1.1.1.385
Class: Oxidoreductases > Acting on the CH-OH group of donors > With NAD+ or NADP+ as acceptor
Systematic name: L-dihydroanticapsin:NAD+ oxidoreductase
Also called: BacC; ywfD (gene name)

[Reaction]
- L-dihydroanticapsin + NAD+ = L-anticapsin + NADH + H+

[Reactions in KEGG]
- L-Dihydroanticapsin + NAD+ <=> L-Anticapsin + NADH + H+ (R10917)

[Substrates]
- L-dihydroanticapsin; NAD+

[Products]
- L-anticapsin; NADH; H+

[Pathways]
- Biosynthesis of various antibiotics (map00998)
- Metabolic pathways (map01100)
- Biosynthesis of secondary metabolites (map01110)

[Comment]
- The enzyme, characterized from the bacterium Bacillus subtilis, is involved in the biosynthesis of the nonribosomally synthesized dipeptide antibiotic bacilysin, composed of L-alanine and L-anticapsin.

[Orthologs]
- dihydroanticapsin dehydrogenase (bacC, K19548)

[History]
- EC 1.1.1.385 created 2015

[References]
- Parker JB and Walsh CT. Action and timing of BacC and BacD in the late stages of biosynthesis of the dipeptide antibiotic bacilysin. Biochemistry 52:889-901 (2013) PMID:23317005
